Kcnk15 (MGI:MGI:2675209)
Organism: Mus musculus
Type: Gene Ontology causal activity model

Annotated activities:
- Kcnk15 has not potassium channel activity [GO_REF:0000008]